MNXR117280: RXN-12001.c

Reaction: apo-4'-lycopenoate (MNXM10725) = neurosporaxanthin (MNXM4066)
Mass and charge balanced.
EC numbers: 2.5.1; 2.5.1.-

The same reaction in each source database:
- MetaCyc RXN-12001: apo-4'-lycopenoate => neurosporaxanthin
- ModelSEED rxn22304 (RXN-12001.c): apo-4'-lycopenoate = Neurosporaxanthin
